A KEGG ortholog group

Functional classification
  KEGG Orthology (KO) > Brite Hierarchies > Protein families: signaling and cellular processes > Cilium and associated proteins
  Cilium and associated proteins > Motile cilia and associated proteins > Sperm associated proteins

The ortholog described above: T-complex protein 11
KEGG ortholog K25628
Symbol: TCP11

Genes in model organisms
  Homo sapiens (human): TCP11X1, TCP11X2, TCP11L2, TCP11L1, TCP11
  Mus musculus (house mouse): Tcp11, Tcp11l2, Tcp11l1, Tcp11x2
  Drosophila melanogaster (fruit fly): CG16721
  Caenorhabditis elegans (nematode): M05D6.2
  Rattus norvegicus (rat): Tcp11, Tcp11l2, Tcp11l1, Tcp11x2
  Danio rerio (zebrafish): tcp11l2, tcp11l1

References
  Ma Y et al. Molecular characterization of the TCP11 gene which is the human homologue of the mouse gene encoding the receptor of fertilization promoting peptide. Mol Hum Reprod 8:24-31 (2002) PMID:11756566
